Organism: Homo sapiens
EC: 2.7.11.1
Location: Cytoplasm
General function: Involved in protein kinase activity
Specific function: Phosphorylates 'Ser-794' of IRS1 in insulin-stimulated adipocytes, potentially modulating the efficiency of insulin signal transduction. Inhibits CREB activity by phosphorylating and repressing TORCs, the CREB-specific coactivators
Domains: Pkinase (PF00069)

## Associated metabolites
Magnesium

## Gene Ontology
Component: cytoplasm; intracellular part; cell part
Function: protein binding; protein serine/threonine kinase activity; protein kinase activity; ion binding; magnesium ion binding; adenyl ribonucleotide binding; cation binding; metal ion binding; binding; catalytic activity; transferase activity; transferase activity, transferring phosphorus-containing groups; kinase activity; nucleoside binding; purine nucleoside binding; adenyl nucleotide binding; atp binding
Process: cellular metabolic process; metabolic process; phosphorus metabolic process; phosphate metabolic process; phosphorylation; signaling process; signal transmission; protein amino acid phosphorylation; signal transmission via phosphorylation event; intracellular protein kinase cascade

## References
PMID 15489334, PMID 18669648, PMID 19690332, PMID 19369195, PMID 11230166, PMID 12168954, PMID 9872452, PMID 17344846, PMID 14976552, PMID 15454081

Protein: Serine/threonine-protein kinase SIK2 (gene SIK2, UniProt Q9H0K1, HMDBP08811, locus 11q23.1); also called Qin-induced kinase, SIK-2, Salt-inducible protein kinase 2, Serine/threonine-protein kinase SNF1-like kinase 2